E3 ubiquitin-protein ligase RNF10
KEGG ortholog K26979
Symbol: RNF10
EC: 2.3.2.27

Functional classification:
  KEGG Orthology (KO) > Brite Hierarchies > Protein families: genetic information processing > Ubiquitin system
  Enzymes > 2. Transferases > 2.3  Acyltransferases > 2.3.2  Aminoacyltransferases > 2.3.2.27  RING-type E3 ubiquitin transferase
  Ubiquitin system > Ubiquitin ligases (E3) > Single Ring-finger type E3 > Other single Ring-finger type E3

Genes in model organisms:
  Homo sapiens (human): RNF10
  Mus musculus (house mouse): Rnf10
  Drosophila melanogaster (fruit fly): CG12099
  Saccharomyces cerevisiae (budding yeast): MAG2
  Arabidopsis thaliana (thale cress): AT3G26730
  Rattus norvegicus (rat): Rnf10
  Danio rerio (zebrafish): rnf10
  Schizosaccharomyces pombe (fission yeast): rnf10
  Oryza sativa japonica (Japanese rice): 4329478

Cross-references:
  COG: COG5574

References:
  Garzia A et al. The E3 ubiquitin ligase RNF10 modifies 40S ribosomal subunits of ribosomes compromised in translation. Cell Rep 36:109468 (2021) PMID:34348161
